Organism: Homo sapiens
Category: Metabolic

Description
Tinidazole is a drug that is not metabolized by the human body as determined by current research and biotransformer analysis. Tinidazole passes through the liver and is then excreted from the body mainly through the kidney.

Proteins
Solute carrier organic anion transporter family member 1B1 (SLCO1B1, Q9Y6L6)

Compounds and other labels in the diagram
Liver; Tinidazole

References
PMID 29126136, PMID 10358072, PMID 10601278, PMID 10644574

Pathway: Tinidazole Drug Metabolism (SMP0130692, PW132360)